TNFRSF12A (tumor necrosis factor receptor superfamily, member 12A)
Signalling relations curated in SPIKE. Organism: Homo sapiens.

- Interacts with: TRAF1 (IP) [PMID 16713569]; TRAF2 (IP) [PMID 16713569]; TNFSF12 (IP) [PMID 16189514]